Ortholog: two-component system, NtrC family, phosphoglycerate transport system sensor histidine kinase PgtB
KEGG ortholog K08475
Symbol: pgtB
EC: 2.7.13.3

Pathways:
- Two-component system (map02020)
